FBP2 (Homo sapiens): relations recorded in HumanCyc
The pairs below are inferred automatically from reactions and complexes. Any citations are for those, not for the pair itself.

FBP2 catalyses a step that precedes the step catalysed by GFPT1 [PMID 1460020, 9382095, 9678974, 10198162, 11842094, 21310273]; GFPT2 [PMID 1460020, 9382095, 9678974, 10198162, 11842094, 21310273]; GNPDA1 [PMID 9678974]; GNPDA2 [PMID 9678974]; MPI [PMID 3080572, 8307007, 9382095, 9525984, 9585601, 9678974 and 3 more]; PFKFB1 [PMID 2837207, 3052289, 7574501, 9382095, 9464277, 9678974 and 3 more]; PFKFB2 [PMID 2837207, 3052289, 7574501, 9382095, 9464277, 9678974 and 3 more]; PFKFB3 [PMID 2837207, 3052289, 7574501, 9382095, 9464277, 9678974 and 3 more]; PFKFB4 [PMID 2837207, 3052289, 7574501, 8830046, 9382095, 9464277 and 3 more].